Organism: Bos taurus
Type: enzyme
EC: 2.7.11.17
General function: Involved in ATP binding
Specific function: Calcium/calmodulin-dependent protein kinase involved in the regulation of Ca(2+) homeostatis and excitation-contraction coupling (ECC) in heart by targeting ion channels, transporters and accessory proteins involved in Ca(2+) influx into the myocyte, Ca(2+) release from the sarcoplasmic reticulum (SR), SR Ca(2+) uptake and Na(+) and K(+) channel transport. Targets also transcription factors and signaling molecules to regulate heart function. In its activated form, is involved in the pathogenesis of dilated cardiomyopathy and heart failure. Contributes to cardiac decompensation and heart failure by regulating SR Ca(2+) release via direct phosphorylation of RYR2 Ca(2+) channel on 'Ser-2808'. In the nucleus, phosphorylates the MEF2 repressor HDAC4, promoting its nuclear export and binding to 14-3-3 protein, and expression of MEF2 and genes involved in the hypertrophic program. Is essential for left ventricular remodeling responses to myocardial infarction. In pathological myocardial remodeling acts downstream of the beta adrenergic receptor signaling cascade to regulate key proteins involved in ECC. Regulates Ca(2+) influx to myocytes by binding and phosphorylating the L-type Ca(2+) channel subunit beta-2 CACNB2. In addition to Ca(2+) channels, can target and regulate the cardiac sarcolemmal Na(+) channel Nav1.5/SCN5A and the K+ channel Kv4.3/KCND3, which contribute to arrhythmogenesis in heart failure. Phosphorylates phospholamban (PLN/PLB), an endogenous inhibitor of SERCA2A/ATP2A2, contributing to the enhancement of SR Ca(2+) uptake that may be important in frequency-dependent acceleration of relaxation (FDAR) and maintenance of contractile function during acidosis. May participate in the modulation of skeletal muscle function in response to exercise, by regulating SR Ca(2+) transport through phosphorylation of PLN/PLB and triadin, a ryanodine receptor-coupling factor (By similarity).

Pathways:
GnRH Signaling Pathway (SMP0120925)

Associated metabolites:
ADP

Protein: Calcium/calmodulin-dependent protein kinase type II delta chain (gene CAMK2D, UniProt Q2HJF7, BMDBP01225)